EC 2.7.1.41: glucose-1-phosphate phosphodismutase (BRENDA)
Reaction: 2 D-glucose 1-phosphate = D-glucose + D-Glucose 1,6-bisphosphate
Class: Transferases > Transferring phosphorus-containing groups > Phosphotransferases with an alcohol group as acceptor
Synonyms: glucose 1-phosphate transphosphorylase, PgcM, phosphodismutase, phosphodismutase, glucose 1-phosphate
KEGG pathways: Starch and sucrose metabolism

Sidbury, J.B.; Rosenberg, L.L.; Najjar, V.A. Muscle glucose-1-phosphate transphosphorylase (1956), J. Biol. Chem., 222, 89-96.
Organisms: Escherichia coli, Oryctolagus cuniculus
Substrates and products: D-glucose 1-phosphate + D-glucose 1-phosphate -> D-glucose + D-glucose 1,6-bisphosphate [Escherichia coli]; D-glucose 1-phosphate + D-glucose 1-phosphate <=> D-glucose + D-glucose 1,6-bisphosphate [Oryctolagus cuniculus]
Metals and ions: Mg2+ (activation of forward reaction, optimal concentration: 1 mM, inhibition of reverse reaction, Mg2+ forms a complex with the product glucose-1,6-bisphosphate) [Oryctolagus cuniculus]
Activators (+): forward reaction is not activated by ATP, cysteine, histidine, adenylic acid or phosphate [Oryctolagus cuniculus]
Inhibitors (-): ATP (inhibits forward reaction above 2 mM) [Oryctolagus cuniculus]; Cu2+ (weak, 0.1 mM) [Oryctolagus cuniculus]; Mg2+ (inhibits reverse reaction at 0.5 mM, forward reaction: activation) [Oryctolagus cuniculus]; Mn2+ (inhibits forward reaction above 0.5 mM) [Oryctolagus cuniculus]; not inhibited by 8 mM fluoride, cysteine, histidine, adenylic acid or phosphate [Oryctolagus cuniculus]
Source tissue: skeletal muscle (muscles of back and hind legs) [Oryctolagus cuniculus]
pH optimum: 7.6 (forward reaction, in the presence of Mg2+) [Oryctolagus cuniculus]
Temperature optimum: 30 °C [Oryctolagus cuniculus]
Stability: stable to 3-4 h dialysis against distilled water, prolonged or repeated dialysis inactivates [Oryctolagus cuniculus]
Storage: 6°C, within 1 week, inactivation [Oryctolagus cuniculus]; frozen, partially purified preparation, at least 4 weeks, stable [Oryctolagus cuniculus]
Purification: partial, not separated from phosphoglucomutase [Oryctolagus cuniculus]

Climent, F.; Carreras, M.; Carreras, J. Metabolism of glucose 1,6-diphosphate. I. Enzymes involved in the synthesis of glucose 1,6-diphosphate in pig tissues (1985), Comp. Biochem. Physiol. B, 81, 737-742.
Organisms: Sus scrofa
Substrates and products: D-glucose 1-phosphate + D-glucose 1-phosphate -> D-glucose + D-glucose 1,6-bisphosphate
Source tissue: muscle (4 different enzymic activities of D-glucose 1,6-bisphosphate synthesis: in muscle glucose 1-phosphate transphosphorylase activity is the major activity, but not in brain)

Mesak, L.R.; Dahl, M.K. Purification and enzymatic characterization of PgcM: A beta-phosphoglucomutase and glucose-1-phosphate phosphodismutase of Bacillus subtilis (2000), Arch. Microbiol., 174, 256-264.
Organisms: Bacillus subtilis
Protein: wild-type strain 168
Natural substrates and products: carbohydrate metabolism
Substrates and products: alpha-D-glucose 1-phosphate + alpha-D-glucose 1-phosphate -> alpha-D-glucose + alpha-D-glucose 1,6-bisphosphate; beta-D-glucose 1-phosphate + beta-D-glucose 1-phosphate -> beta-D-glucose + beta-D-glucose 1,6-bisphosphate; D-glucose 1-phosphate + D-glucose 1-phosphate -> D-glucose + D-glucose 1,6-bisphosphate (PgcM uses the alpha- and beta-forms of glucose 1-phosphate as substrates, higher affinity for the beta-form, binding of substrates and cofactors trigger a conformational change of PgcM); bifunctional PgcM with beta-phosphoglucomutase, EC 5.4.2.1, and glucose 1-phosphate phosphodismutase activities
Metals and ions: Mg2+ (MgCl2 as cofactor, optimal concentration: 10-15 mM)
KM: 0.006 mM for beta-D-glucose 1-phosphate; 0.021 mM for alpha-D-glucose 1-phosphate
Localisation: soluble (recombinant PgcM with beta-phosphoglucomutase and glucose 1-phosphate phosphodismutase activities)
Subunits: trimer (3 * 28000, PgcM with beta-phosphoglucomutase and glucose 1-phosphate phosphodismutase activities, estimated from the amino acid sequence data); trimer (3 * 26500, PgcM with beta-phosphoglucomutase and glucose 1-phosphate phosphodismutase activities, SDS-PAGE)
Molecular weight: 26500 Da (3 * 26500, PgcM with beta-phosphoglucomutase and glucose 1-phosphate phosphodismutase activities, SDS-PAGE); 28000 Da (3 * 28000, PgcM with beta-phosphoglucomutase and glucose 1-phosphate phosphodismutase activities, estimated from the amino acid sequence data)
Thermal stability: 95 °C (30 min, stable, PgcM with beta-phosphoglucomutase and glucose 1-phosphate phosphodismutase activities)
Cloning: pgcM gene, encoding PgcM, a 226 amino acids protein with beta-phosphoglucomutase and glucose 1-phosphate phosphodismutase activities, is cloned, sequenced and used to construct a plasmid-based overexpression system for PcgM in Bacillus megaterium DSM 319
Purification: recombinant PgcM expressed in Bacillus megaterium DSM 319
Names used: PgcM (bifunctional PgcM with beta-phosphoglucomutase, EC 5.4.2.1, and glucose 1-phosphate phosphodismutase activities)